Caption: The schematic diagram summarizes the mechanisms of APLN-induced Ang1-dependent EPC angiogenesis during RA pathogenesis. APLN induces Ang1 expression in RASFs by suppressing miR-525-5p expression via the PLCγ and PKCα signaling pathways, and promotes EPC angiogenesis in RA.
Paper: Apelin Promotes Endothelial Progenitor Cell Angiogenesis in Rheumatoid Arthritis Disease via the miR-525-5p/Angiopoietin-1 Pathway. Ting-Kuo Chang, et al. Front Immunol. 2021;12:737990. PMC8511637, F7
Pathway figure: Apelin Promotes Endothelial Progenitor Cell Angiogenesis in Rheumatoid Arthritis Disease via the miR-525-5p/Angiopoietin-1 Pathway
